S-Formylglutathione (cpd00759) in ModelSEED biochemistry

formula C11H16N3O7S, charge -1, mass 334.0; SMILES [NH3+][C@@H](CCC(=O)N[C@@H](CSC=O)C(=O)NCC(=O)[O-])C(=O)[O-]; InChIKey FHXAGOICBFGEBF-BQBZGAKWSA-M

Synonyms: (2S)-2-azaniumyl-5-{[(2R)-1-[(carboxylatomethyl)amino]-3-(formylsulfanyl)-1-oxopropan-2-yl]amino}-5-oxopentanoate

KEGG C01031; MetaCyc CPD-548; ChEBI 57688; BiGG Sfglutth

Formed in:
- NAD + S-(Hydroxymethyl)glutathione <=> NADH + H+ + S-Formylglutathione (rxn04792, EC 1.-.-.-, 1.1.1.284)
- NADP + S-(Hydroxymethyl)glutathione <=> NADPH + H+ + S-Formylglutathione (rxn04938, EC 1.1.1.284)
- NAD + hydroxymethylglutathione <=> NADH + H+ + S-Formylglutathione (rxn08460)
- NAD + GSH + Formaldehyde <=> NADH + H+ + S-Formylglutathione (rxn09567, EC 1.2.1.1)
- S-(Hydroxymethyl)glutathione + NAD-P-OR-NOP <=> H+ + S-Formylglutathione + NADH-P-OR-NOP (rxn23825, EC 1.1.1.284)
- NADP + S-(Hydroxymethyl)glutathione => NADPH + ADP + S-Formylglutathione (rxn31723, EC 1.1.1.284)
- S-Formylglutathione [inside] <=> S-Formylglutathione [outside] (rxn33017)
Consumed in:
- H2O + S-Formylglutathione => GSH + Formate + H+ (rxn00377, EC 3.1.2.12)
- S-Formylglutathione => GSH + Formate (rxn31074)